Selenium metabolism selenoproteins
Organism: Danio rerio. WikiPathways WP1358.
This pathway was inferred from Homo sapiens pathway WP28(r30051)] with a 50% conversion rate.
Classified as: selenoamino acid metabolic pathway

* Comments belonging to specific genes on the Selenoprotein pathway
** TRXND3 gene: Although the geneID is correct, the sequence of this gene was guessed by analogy.
** Cystathionine gamma-lyase is the mammalian form of bacterial methionine gamma-lyase
** A selenoprotein database exists at: http://www.selenodb.org.

Steps of the pathway (the order is not curated; it follows the arrows of the diagram):
1. Body proteins -> SeMet
2. SeMet -> MethylSelenol MeSeH (stimulated by Cystathionine g-lyase)
3. MethylSelenol MeSeH -> H2Se
4. H2Se -> MethylSelenol MeSeH
5. H2Se -> SeC
6. H2Se -> Selenophosphate (stimulated by (Sephs2, Sephs1))
7. Selenophosphate is linked to sepsecs
8. Sec tRNA[ser]sec -> Seryl-tRNA[ser](sec) (stimulated by (sars2, Sars (sars1)))
9. Seryl-tRNA[ser](sec) -> Phosphoseryl-tRNA[ser](sec) (stimulated by Pstk)
10. Phosphoseryl-tRNA[ser](sec) -> Selenocysteyl-tRNA sec (stimulated by sepsecs)
11. Selenocysteyl-tRNA sec -> SeC (SBP2) (stimulated by (SBP2, trnau1apl (trnau1apb), eefsec))
12. SeC (SBP2) -> SBP2
13. INORGANIC Se (Selenate, Selenite) -> (Selenate, Selenite)
14. (Selenate, Selenite) -> H2Se (stimulated by (TXNRD1 (txnrd3), TXNRD3, TXNRD2))
15. ORGANIC Se (SeC, SeMet) -> SeMet
16. UGA -> Selenoproteins

Also drawn, without a connecting line: Selenium binding proteins (selenbp1, fabp1a); Transcription Factors (NFKB-p105, Nfe2l2 (nfe2l2a), jun, Pouf2f1, rela, fos (fosab), Crem, Sp1, sp3 (sp3a)); zgc:171514 (scly); eefsec; rpl30

Gene products (36): pstk, selenom, txnrd3, selenbp1, selenon, selenoi, trnau1apb, nfe2l2a, selenof, gpx2, gpx4a, msrb1a, jun, sars2, sephs3, selenos, selenot1a, scly, selenoh, selenop, rela, selenow1, selenok, fosab, dio1, gpx3, sephs1, sars1, eefsec, selenoo1, sp1, rpl30, sp3a, sepsecs, dio2, fabp1a

Small molecules: SeC, SeMet, Selenophosphate, Selenate, H2Se, MethylSelenol MeSeH, Selenite

Diagram labels: Diet; demethylation; methyl transferase; GSH; TrX; SeC Biosynthesis; nucleus; SeC; coding region; Se = Selenium, SeMet = SelenoMethionine, SeC = Selcysteine, H2Se = Selenide, GSH = gluthatione, Trx = Thioredoxin
Literature for components:
- SeMet: PMID 15817859, 1723887
- SeMet: PMID 1723887, 2539918, 17448899
References:
- Papp LV et al. (2007) From selenium to selenoproteins: synthesis, identity, and their role in human health. Antioxid Redox Signal. PMID 17508906
- Gromer S et al. (2005) Human selenoproteins at a glance. Cell Mol Life Sci. PMID 16231092
- Xu XM et al. (2007) Biosynthesis of selenocysteine on its tRNA in eukaryotes. PLoS Biol. PMID 17194211
- Small-Howard AL et al. (2005) Unique features of selenocysteine incorporation function within the context of general eukaryotic translational processes. Biochem Soc Trans. PMID 16246153
- Soda K et al. (1999) Vitamin B6 enzymes participating in selenium amino acid metabolism. Biofactors. PMID 10609891
- . PMID 10900257
- Boosalis MG (2008) The role of selenium in chronic disease. Nutr Clin Pract. PMID 18390782
- Xia Y et al. (2005) Effectiveness of selenium supplements in a low-selenium area of China. Am J Clin Nutr. PMID 15817859
- . PMID 1723887
- Ip C et al. (1989) Tissue selenium levels in selenium-supplemented rats and their relevance in mammary cancer protection. Carcinogenesis. PMID 2539918
- Wang H et al. (2007) Elemental selenium at nano size possesses lower toxicity without compromising the fundamental effect on selenoenzymes: comparison with selenomethionine in mice. Free Radic Biol Med. PMID 17448899